Curated chemical-gene interactions, Comparative Toxicogenomics Database
Organism: Gallus gallus

Interactions in context:
- the compound inhibits the reaction [[6-fluorotestosterone co-treated with Norgestrel] binds to and results in increased activity of AR protein] (PMID 33049310)
- the compound binds to and results in increased activity of ESR1 protein (PMID 33049310)

Compound: fludioxonil (MeSH C108339)
